Food Preservatives
Homo sapiens, Comparative Toxicogenomics Database, MeSH D005520

Effects on cell and tissue processes:
- [[Food Preservatives results in increased abundance of Sodium Benzoate] which co-treated with Food Coloring Agents] affects behavior (PMID 17825405)
